PDLIM5: innate immunity interactions
Curated in InnateDB. Organism: Homo sapiens.

RNF2 (RING1B) physically associates with PDLIM5 (physical association). anti bait coimmunoprecipitation, epithelial cell, prostate gland, PMID 24457600